Methylmercury Compounds
Homo sapiens, Comparative Toxicogenomics Database, MeSH D008767

Methylmercury Compounds results in increased expression of mRNA:
- ABCC3, EID3, GADD45B, GDF15, HMOX1, HSPA1A, HSPA6, HTRA3, KCNE2, NQO1, OSGIN1, P2RY6, SLC7A11, TGFB1, TNFSF9 (PMID 22129749)
- ID2, ID3, ITGB5, TBX3, ZNF676 (PMID 23397585)
- FLT1, KDR, PGF, VEGFA (PMID 24213003)
- HAS2, HAS3, UGDH (PMID 28496038)
- ABCC1 (PMID 32915249)
- GPR18 (PMID 23824090)
- REST (PMID 26610923)
- SLC7A5 (PMID 20005941)

Methylmercury Compounds results in decreased expression of mRNA:
- BMP15, CUL3, DGAT2, FERMT1, HIVEP3, OTUB2, PER3, PEX2, PPARGC1B, RLN2 (PMID 22129749)
- CCL2, CNST, KLF9, TBX3, TGOLN2 (PMID 23397585)
- GAPDH, MAP2, NCAM1, NEUROD1 (PMID 19150642)
- SFTPB, SFTPC, SFTPD (PMID 20153410)
- FGF2 (PMID 19652467)
- FOXG1 (PMID 22723015)
- SELENOW (PMID 15823556)

Methylmercury Compounds results in increased expression of protein:
- AIFM1, APAF1, CYCS, SOD2, VDAC1 (PMID 35396826)
- FLT1, KDR, PGF, VEGFA (PMID 24213003)
- BAX, TP53 (PMID 20153410)
- CASP3, CASP9 (PMID 31400064)
- HAS2, UGDH (PMID 28496038)
- PSMC6, WARS1 (PMID 18959786)
- ABCC1 (PMID 32915249)
- IL4 (PMID 18075863)
- NFE2L2 (PMID 20807546)
- NQO1 (PMID 23541843)
- REST (PMID 26610923)
- SLC7A5 (PMID 20005941)

Methylmercury Compounds results in decreased expression of protein:
- ANP32A, ASMTL, BTBD1, RACK1, VIM (PMID 18959786)
- BCL2 (PMID 31400064)
- CCNA2 (PMID 22101983)
- FGF2 (PMID 19652467)
- IFNG (PMID 18075863)

Methylmercury Compounds results in decreased activity of protein:
- GPX1, TXNRD1 (PMID 28383113)
- MAPK1, MAPK3 (PMID 23838314)
- FECH (PMID 2347080)
- GSR (PMID 28071871)
- PON1 (PMID 21543280)
- UCHL1 (PMID 26558469)

Methylmercury Compounds affects the expression of mRNA:
- ABCA1, ARID4A, JAK2, MAN1B1, P4HB, PIAS2 (PMID 23920476)

Methylmercury Compounds results in increased activity of protein:
- MAPK1, MAPK3 (PMID 15712295)
- CASP3 (PMID 15150681)
- TPO (PMID 21809831)
- TRPC5 (PMID 21984481)

Methylmercury Compounds affects the localization of protein:
- BAX, CTSB (PMID 34999165)
- RELA (PMID 23208443)

Methylmercury Compounds affects the expression of:
- IFNG, IL4, IL6 (PMID 21868305)

Methylmercury Compounds results in increased phosphorylation of protein:
- MAPK1, MAPK3 (PMID 15712295)
- MAPT (PMID 21976409)

Methylmercury Compounds results in increased cleavage of protein:
- CASP3 (PMID 26610923)
- PARP1 (PMID 35396826)

Methylmercury Compounds results in decreased expression of:
- IL1B, TNF (PMID 21868305)

Methylmercury Compounds affects the expression of protein:
- BDNF (PMID 20631062)

Methylmercury Compounds results in increased expression of:
- CCL2 (PMID 23208443)

Methylmercury Compounds binds to protein:
- ESR2 (PMID 15712295)

Methylmercury Compounds results in decreased methylation of promoter:
- SELENOP (PMID 23444121)

Methylmercury Compounds results in increased metabolism of protein:
- UCHL1 (PMID 26558469)

Interactions in context:
- ABCB1 gene SNP affects the susceptibility to Methylmercury Compounds (PMID 24831289)
- ABCC1 gene SNP affects the susceptibility to Methylmercury Compounds (PMID 24831289)
- ABCC1 protein affects the transport of Methylmercury Compounds (PMID 26740192)
- ABCC1 protein results in decreased susceptibility to Methylmercury Compounds (PMID 32915249)
- ABCC1 protein results in increased export of Methylmercury Compounds (PMID 32915249)
- verlukast inhibits the reaction [ABCC1 protein results in increased export of Methylmercury Compounds] (PMID 32915249)
- ABCC2 gene SNP affects the susceptibility to Methylmercury Compounds (PMID 24831289)
- olaparib inhibits the reaction [Methylmercury Compounds results in increased expression of AIFM1 protein] (PMID 35396826)
- Acetylcysteine inhibits the reaction [Methylmercury Compounds results in increased expression of APAF1 protein] (PMID 35396826)
- BAX protein affects the reaction [Methylmercury Compounds affects the localization of CTSB protein] (PMID 34999165)
- Methylmercury Compounds inhibits the reaction [BAX protein binds to YWHAZ protein] (PMID 34999165)
- pyrazolanthrone affects the reaction [Methylmercury Compounds affects the localization of BAX protein] (PMID 34999165)
- pyrazolanthrone inhibits the reaction [Methylmercury Compounds inhibits the reaction [BAX protein binds to YWHAZ protein]] (PMID 34999165)
- Acetylcysteine inhibits the reaction [Methylmercury Compounds results in increased cleavage of CASP3 protein] (PMID 35396826)
- Methylmercury Compounds results in increased expression of and results in increased cleavage of CASP3 protein (PMID 35396826)
- olaparib inhibits the reaction [Methylmercury Compounds results in increased cleavage of CASP3 protein] (PMID 35396826)
- Acetylcysteine inhibits the reaction [Methylmercury Compounds results in increased expression of CASP9 protein] (PMID 35396826)
- olaparib inhibits the reaction [Methylmercury Compounds results in increased expression of CASP9 protein] (PMID 35396826)
- CBS protein results in decreased susceptibility to Methylmercury Compounds (PMID 21951228)
- [CBS protein results in increased chemical synthesis of Hydrogen Sulfide] which results in decreased susceptibility to Methylmercury Compounds (PMID 21951228)
- Cysteine inhibits the reaction [[CBS protein co-treated with Methylmercury Compounds] results in increased chemical synthesis of methylmercury sulfide] (PMID 21951228)
- RELA mutant form inhibits the reaction [Methylmercury Compounds results in increased expression of CCL2] (PMID 23208443)
- Methylmercury Compounds promotes the reaction [CNTF protein results in increased phosphorylation of STAT3 protein] (PMID 23845766)
- Acetylcysteine inhibits the reaction [Methylmercury Compounds results in increased expression of CYCS protein] (PMID 35396826)
- benzyloxycarbonylvalyl-alanyl-aspartyl fluoromethyl ketone inhibits the reaction [Methylmercury Compounds results in increased cleavage of CYCS protein] (PMID 35396826)
- olaparib inhibits the reaction [Methylmercury Compounds results in increased expression of CYCS protein] (PMID 35396826)
- Methylmercury Compounds inhibits the reaction [Tetrachlorodibenzodioxin results in increased activity of CYP1A1 protein] (PMID 23541843)
- [tin mesoporphyrin results in decreased activity of HMOX1 protein] promotes the reaction [Methylmercury Compounds results in decreased activity of CYP1A1 protein] (PMID 23541843)
- CYP3A4 protein results in decreased susceptibility to Methylmercury Compounds (PMID 22699155)
- [SQSTM1 protein affects the susceptibility to Methylmercury Compounds] which affects the expression of DDIT3 mRNA (PMID 34678407)
- mangiferin inhibits the reaction [Methylmercury Compounds results in increased expression of and results in increased phosphorylation of DNM1L protein] (PMID 28071871)
- Methylmercury Compounds results in increased expression of and results in increased phosphorylation of DNM1L protein (PMID 28071871)
- GCLC gene polymorphism affects the metabolism of Methylmercury Compounds (PMID 24696865)
- GCLC polymorphism affects the metabolism of Methylmercury Compounds (PMID 16599007)
- GCLM protein affects the metabolism of Methylmercury Compounds (PMID 18560528)
- Methylmercury Compounds affects the reaction [Bucladesine affects the expression of GDF3 mRNA] (PMID 31400064)
- Methylmercury Compounds affects the reaction [Bucladesine affects the expression of GDF3 protein] (PMID 31400064)
- diphenyl disulfide inhibits the reaction [Methylmercury Compounds results in decreased activity of GPX1 protein] (PMID 28383113)
- ebselen inhibits the reaction [Methylmercury Compounds results in decreased activity of GPX1 protein] (PMID 28383113)
- mangiferin inhibits the reaction [Methylmercury Compounds results in decreased activity of GSR protein] (PMID 28071871)
- GSTM1 gene polymorphism affects the metabolism of Methylmercury Compounds (PMID 24696865)
- GSTP1 protein affects the metabolism of Methylmercury Compounds (PMID 18560528)
- [tin mesoporphyrin results in decreased activity of HMOX1 protein] promotes the reaction [Methylmercury Compounds results in decreased susceptibility to Tetrachlorodibenzodioxin] (PMID 23541843)
- HMOX2 protein results in decreased susceptibility to Methylmercury Compounds (PMID 20807546)
- HOXB13 protein results in increased susceptibility to Methylmercury Compounds (PMID 21139345)
- HSF1 protein results in decreased susceptibility to Methylmercury Compounds (PMID 22129751)
- Methylmercury Compounds promotes the reaction [Lipopolysaccharides results in increased secretion of IL1B protein] (PMID 20600710)
- LTBR protein affects the reaction [OSM protein affects the susceptibility to Methylmercury Compounds] (PMID 31878059)
- LTBR protein affects the susceptibility to Methylmercury Compounds (PMID 31878059)
- 1,2-bis(2-aminophenoxy)ethane N,N,N',N'-tetraacetic acid acetoxymethyl ester inhibits the reaction [Methylmercury Compounds results in increased activity of MAPK1 protein] (PMID 15712295)
- 2-(2-amino-3-methoxyphenyl)-4H-1-benzopyran-4-one inhibits the reaction [Methylmercury Compounds results in increased activity of MAPK1 protein] (PMID 15712295)
- ICI 164384 inhibits the reaction [Methylmercury Compounds results in increased activity of MAPK1 protein] (PMID 15712295)
- Raloxifene Hydrochloride inhibits the reaction [Methylmercury Compounds results in increased activity of MAPK1 protein] (PMID 15712295)
- selenocystine inhibits the reaction [Methylmercury Compounds results in decreased activity of MAPK1 protein] (PMID 23838314)
- 1,2-bis(2-aminophenoxy)ethane N,N,N',N'-tetraacetic acid acetoxymethyl ester inhibits the reaction [Methylmercury Compounds results in increased activity of MAPK3 protein] (PMID 15712295)
- 2-(2-amino-3-methoxyphenyl)-4H-1-benzopyran-4-one inhibits the reaction [Methylmercury Compounds results in increased activity of MAPK3 protein] (PMID 15712295)
- ICI 164384 inhibits the reaction [Methylmercury Compounds results in increased activity of MAPK3 protein] (PMID 15712295)
- Raloxifene Hydrochloride inhibits the reaction [Methylmercury Compounds results in increased activity of MAPK3 protein] (PMID 15712295)
- selenocystine inhibits the reaction [Methylmercury Compounds results in decreased activity of MAPK3 protein] (PMID 23838314)
- Dizocilpine Maleate inhibits the reaction [Methylmercury Compounds results in increased phosphorylation of MAPT protein] (PMID 21976409)
- MRAP2 protein results in increased susceptibility to Methylmercury Compounds (PMID 21139347)
- Methylmercury Compounds binds to and results in decreased activity of NAT1 protein (PMID 20591428)
- Methylmercury Compounds affects the reaction [Bucladesine affects the expression of NEUROG1 mRNA] (PMID 31400064)
- Methylmercury Compounds affects the reaction [Bucladesine affects the expression of NEUROG1 protein] (PMID 31400064)
- NFE2L2 protein results in decreased susceptibility to Methylmercury Compounds (PMID 25271560)
- [NOS3 intron polymorphism co-treated with Methylmercury Compounds] results in decreased abundance of Nitrites (PMID 22134029)
- Methylmercury Compounds inhibits the reaction [Dexamethasone results in increased activity of NR3C1 protein] (PMID 29499248)
- OGG1 protein results in increased susceptibility to Methylmercury Compounds (PMID 23607987)
- Acetylcysteine inhibits the reaction [Methylmercury Compounds results in increased cleavage of PARP1 protein] (PMID 35396826)
- olaparib inhibits the reaction [Methylmercury Compounds results in increased cleavage of PARP1 protein] (PMID 35396826)
- Methylmercury Compounds affects the reaction [Bucladesine affects the expression of PAX6 mRNA] (PMID 31400064)
- Methylmercury Compounds affects the reaction [Bucladesine affects the expression of PAX6 protein] (PMID 31400064)
- PON1 gene polymorphism affects the susceptibility to Methylmercury Compounds (PMID 24448003)
- Selenium inhibits the reaction [Methylmercury Compounds results in decreased activity of PON1 protein] (PMID 21543280)
- Methylmercury Compounds affects the reaction [Bucladesine affects the expression of POU5F1 mRNA] (PMID 31400064)
- Methylmercury Compounds affects the reaction [Bucladesine affects the expression of POU5F1 protein] (PMID 31400064)
- [SQSTM1 protein affects the susceptibility to Methylmercury Compounds] which affects the expression of PPP1R15A mRNA (PMID 34678407)
- PRKAA1 protein results in decreased susceptibility to Methylmercury Compounds (PMID 20686348)
- Glutathione deficiency promotes the reaction [Methylmercury Compounds results in decreased expression of SELENOW mRNA] (PMID 15823556)
- SLC22A6 protein results in increased transport of [Acetylcysteine co-treated with Methylmercury Compounds] (PMID 15908511)
- SLC3A1 protein affects the transport of Methylmercury Compounds (PMID 26740192)
- SLC7A5 protein affects the transport of Methylmercury Compounds (PMID 26740192)
- SLC7A5 protein results in increased uptake of Methylmercury Compounds (PMID 20519836)
- SOD1 gene mutant form results in increased susceptibility to Methylmercury Compounds (PMID 21586603)
- Methylmercury Compounds affects the reaction [Bucladesine affects the expression of SOX1 mRNA] (PMID 31400064)
- Methylmercury Compounds affects the reaction [Bucladesine affects the expression of SOX1 protein] (PMID 31400064)
- TH protein results in decreased susceptibility to Methylmercury Compounds (PMID 20650311)
- TNFRSF10C protein affects the susceptibility to Methylmercury Compounds (PMID 31878059)
- 2-aminoethoxydiphenyl borate inhibits the reaction [Methylmercury Compounds results in increased activity of TRPC5 protein] (PMID 21984481)
- Methylmercury Compounds results in decreased activity of and affects the metabolism of TXN protein (PMID 18321861)
- diphenyl disulfide inhibits the reaction [Methylmercury Compounds results in decreased activity of TXNRD1 protein] (PMID 28383113)

Effects on cell and tissue processes:
- ABCC1 protein affects the reaction [Methylmercury Compounds results in increased apoptotic process], in Placenta, Cell Line (PMID 32915249)
- mangiferin inhibits the reaction [Methylmercury Compounds results in increased apoptotic process], in Hep G2 Cells (PMID 28071871)
- Methylmercury Compounds results in increased apoptotic process, in Hep G2 Cells (PMID 23838314, 28071871)
- Methylmercury Compounds results in increased apoptotic process, in Cell Line, Tumor (PMID 26610923)
- Methylmercury Compounds results in increased apoptotic process, in Fetal Blood, Neural Stem Cells, Cells, Cultured (PMID 31400064)
- Methylmercury Compounds results in increased apoptotic process, in Placenta, Cell Line (PMID 32915249)
- REST mutant form inhibits the reaction [Methylmercury Compounds results in increased apoptotic process], in Cell Line, Tumor (PMID 26610923)
- selenocystine inhibits the reaction [Methylmercury Compounds results in increased apoptotic process], in Hep G2 Cells (PMID 23838314)
- trichostatin A inhibits the reaction [Methylmercury Compounds results in increased apoptotic process], in Cell Line, Tumor (PMID 26610923)
- Egtazic Acid inhibits the reaction [Methylmercury Compounds results in increased calcium ion import across plasma membrane], in Hep G2 Cells (PMID 28071871)
- mangiferin inhibits the reaction [Methylmercury Compounds results in increased calcium ion import across plasma membrane], in Hep G2 Cells (PMID 28071871)
- Methylmercury Compounds results in increased calcium ion import across plasma membrane, in Hep G2 Cells (PMID 28071871)
- Methylmercury Compounds results in decreased cell communication, in Keratinocytes (PMID 12528335)
- Methylmercury Compounds results in decreased cell communication, in Cells, Cultured (PMID 12528335)
- Methylmercury Compounds results in increased cell death, in Neurons, Cell Line, Tumor (PMID 28837763)
- Methylmercury Compounds results in decreased cell growth, in Caco-2 Cells (PMID 30776458)
- Oleanolic Acid analog inhibits the reaction [Methylmercury Compounds results in decreased cell growth], in Caco-2 Cells (PMID 30776458)
- [Oleanolic Acid analog results in decreased mercury ion transport] inhibits the reaction [Methylmercury Compounds results in decreased cell growth], in Caco-2 Cells (PMID 30776458)
- [Oleanolic Acid analog results in decreased uptake of Methylmercury Compounds] inhibits the reaction [Methylmercury Compounds results in decreased cell growth], in Caco-2 Cells (PMID 30776458)
- mangiferin inhibits the reaction [Methylmercury Compounds results in decreased cell population proliferation], in Hep G2 Cells (PMID 28071871)
- Methylmercury Compounds results in decreased cell population proliferation, in Neurons, Cell Line, Tumor (PMID 25271560)
- Methylmercury Compounds results in decreased cell population proliferation, in Neural Stem Cells, Cell Line (PMID 22634143)
- Methylmercury Compounds results in decreased cell population proliferation, in Hep G2 Cells (PMID 28071871)
- mangiferin inhibits the reaction [Methylmercury Compounds affects cellular calcium ion homeostasis], in Hep G2 Cells (PMID 28071871)
- Methylmercury Compounds affects cellular calcium ion homeostasis, in Hep G2 Cells (PMID 28071871)
- ABCC1 protein affects the reaction [Methylmercury Compounds results in decreased cellular metabolic process], in Placenta, Cell Line (PMID 32915249)
- CA 074 methyl ester inhibits the reaction [Methylmercury Compounds results in decreased cellular metabolic process], in Neurons, Cell Line, Tumor (PMID 34999165)
- Methylmercury Compounds results in decreased cellular metabolic process, in Fetal Blood, Neural Stem Cells, Cells, Cultured (PMID 31400064)
- Methylmercury Compounds results in decreased cellular metabolic process, in Neurons, Cell Line, Tumor (PMID 28383113, 34999165)
- Methylmercury Compounds results in decreased cellular metabolic process, in Placenta, Cell Line (PMID 32915249)
- pyrazolanthrone inhibits the reaction [Methylmercury Compounds results in decreased cellular metabolic process], in Neurons, Cell Line, Tumor (PMID 34999165)
- [ABCA1 gene SNP affects the susceptibility to [Methylmercury Compounds results in increased abundance of Mercury]] which affects cognition (PMID 31241132)
- [APOE gene polymorphism affects the susceptibility to Methylmercury Compounds] which affects cognition (PMID 31421448)
- Methylmercury Compounds results in decreased cognition, in Brain (PMID 12844364)
- [MT1M gene SNP affects the susceptibility to [Methylmercury Compounds results in increased abundance of Mercury]] which affects cognition (PMID 31241132)
- [PGR gene SNP affects the susceptibility to [Methylmercury Compounds results in increased abundance of Mercury]] which affects cognition (PMID 31241132)
- [PON1 gene SNP affects the susceptibility to [Methylmercury Compounds results in increased abundance of Mercury]] which affects cognition (PMID 31241132)
- [SOD2 gene SNP affects the susceptibility to [Methylmercury Compounds results in increased abundance of Mercury]] which affects cognition (PMID 31241132)
- mangiferin inhibits the reaction [Methylmercury Compounds results in decreased cytochrome-c oxidase activity], in Hep G2 Cells, Mitochondria (PMID 28071871)
- Methylmercury Compounds results in decreased cytochrome-c oxidase activity, in Hep G2 Cells, Mitochondria (PMID 28071871)
- Methylmercury Compounds results in decreased developmental growth, in Musculoskeletal System (PMID 26115160)
- mangiferin inhibits the reaction [Methylmercury Compounds results in decreased glutathione biosynthetic process], in Hep G2 Cells (PMID 28071871)
- Methylmercury Compounds results in decreased glutathione biosynthetic process, in Hep G2 Cells (PMID 23838314, 28071871)
- selenocystine inhibits the reaction [Methylmercury Compounds results in decreased glutathione biosynthetic process], in Hep G2 Cells (PMID 23838314)
- ABCC1 protein affects the reaction [Methylmercury Compounds affects glutathione metabolic process], in Placenta, Cell Line (PMID 32915249)
- Methylmercury Compounds affects glutathione metabolic process, in Placenta, Cell Line (PMID 32915249)
- mangiferin inhibits the reaction [Methylmercury Compounds results in decreased glutathione peroxidase activity], in Hep G2 Cells (PMID 28071871)
- Methylmercury Compounds results in decreased glutathione peroxidase activity, in Hep G2 Cells (PMID 28071871)
- mangiferin inhibits the reaction [Methylmercury Compounds results in decreased glutathione transferase activity], in Hep G2 Cells (PMID 28071871)
- Methylmercury Compounds results in decreased glutathione transferase activity, in Hep G2 Cells (PMID 28071871)
- Methylmercury Compounds results in decreased head development, in Head (PMID 26115160)
- Methylmercury Compounds results in decreased histone H4 acetylation, in Cell Line, Tumor (PMID 26610923)
- trichostatin A inhibits the reaction [Methylmercury Compounds results in decreased histone H4 acetylation], in Cell Line, Tumor (PMID 26610923)
- Fatty Acids, Omega-3 affects the reaction [[Methylmercury Compounds results in increased abundance of Mercury] which affects humoral immune response mediated by circulating immunoglobulin], in Plasma, Immune Sera (PMID 32007747)
- Methylmercury Compounds results in increased hyaluronan biosynthetic process, in Brain, Microvessels, Endothelial Cells, Cells, Cultured (PMID 28496038)
- Methylmercury Compounds results in increased hyaluronan biosynthetic process, in Brain, Microvessels, Pericytes, Cells, Cultured (PMID 28496038)
- Fatty Acids, Omega-3 affects the reaction [[[Methylmercury Compounds results in increased abundance of Mercury] which results in decreased interleukin-10 production] which results in decreased secretion of IL10 protein], in Serum (PMID 32007747)
- Fatty Acids, Omega-6 affects the reaction [[[Methylmercury Compounds results in increased abundance of Mercury] which results in decreased interleukin-10 production] which results in decreased secretion of IL10 protein], in Serum (PMID 32007747)
- Methylmercury Compounds results in decreased interleukin-1 beta production, in Serum (PMID 21868305)
- [Methylmercury Compounds affects interleukin-4 production] which affects the secretion of IL4 protein, in Serum (PMID 21868305)
- Fatty Acids, Omega-3 affects the reaction [[[Methylmercury Compounds results in increased abundance of Mercury] which results in decreased interleukin-6 production] which results in decreased secretion of IL6 protein], in Serum (PMID 32007747)
- Fatty Acids, Omega-6 affects the reaction [[[Methylmercury Compounds results in increased abundance of Mercury] which results in decreased interleukin-6 production] which results in decreased secretion of IL6 protein], in Serum (PMID 32007747)
- [Methylmercury Compounds affects interleukin-6 production] which affects the secretion of IL6 protein, in Serum (PMID 21868305)
- Methylmercury Compounds affects lysosomal membrane organization, in Neurons, Cell Line, Tumor, Lysosomes (PMID 34999165)
- [Methylmercury Compounds affects lysosomal membrane organization] which affects the localization of BAX protein, in Neurons, Cell Line, Tumor, Lysosomes (PMID 34999165)
- [Methylmercury Compounds affects lysosomal membrane organization] which affects the localization of CTSB protein, in Neurons, Cell Line, Tumor, Lysosomes (PMID 34999165)
- Methylmercury Compounds affects mitotic cell cycle process, in Embryonic Stem Cells (PMID 34328791)
- [Methylmercury Compounds affects mitotic cell cycle process] which results in decreased mitotic G2 phase, in Embryonic Stem Cells (PMID 34328791)
- Methylmercury Compounds affects negative regulation of cell population proliferation, in Amniotic Fluid, Embryonic Stem Cells, Cells, Cultured (PMID 22101983)
- Methylmercury Compounds results in decreased neuron differentiation, in Fetal Blood, Neural Stem Cells, Cells, Cultured (PMID 31400064)
- mangiferin inhibits the reaction [Methylmercury Compounds results in decreased oxidative phosphorylation], in Hep G2 Cells, Mitochondria (PMID 28071871)
- Methylmercury Compounds results in decreased oxidative phosphorylation, in Hep G2 Cells, Mitochondria (PMID 28071871)
- [Paraquat co-treated with Methylmercury Compounds] results in increased positive regulation of cell death, in Astrocytes, Cell Line (PMID 26111762)
- [Superoxides results in increased metabolism of Methylmercury Compounds] which results in increased positive regulation of cell death, in Astrocytes, Cell Line (PMID 26111762)
- Acetylcysteine inhibits the reaction [Methylmercury Compounds results in increased positive regulation of reactive oxygen species biosynthetic process], in Cell Line, Tumor, Brain (PMID 35396826)
- Methylmercury Compounds results in increased positive regulation of reactive oxygen species biosynthetic process, in Cell Line, Tumor, Brain (PMID 35396826)
- mangiferin inhibits the reaction [Methylmercury Compounds results in increased reactive oxygen species biosynthetic process], in Hep G2 Cells, Cytosol (PMID 28071871)
- mangiferin inhibits the reaction [Methylmercury Compounds results in increased reactive oxygen species biosynthetic process], in Hep G2 Cells, Mitochondria (PMID 28071871)
- Methylmercury Compounds results in increased reactive oxygen species biosynthetic process, in Hep G2 Cells, Cytosol (PMID 28071871)
- Methylmercury Compounds results in increased reactive oxygen species biosynthetic process, in Hep G2 Cells, Mitochondria (PMID 28071871)
- Methylmercury Compounds results in increased reactive oxygen species metabolic process, in Hep G2 Cells (PMID 23838314)
- selenocystine inhibits the reaction [Methylmercury Compounds results in increased reactive oxygen species metabolic process], in Hep G2 Cells (PMID 23838314)
- Methylmercury Compounds results in increased receptor signaling pathway via JAK-STAT, in Neurons, Cell Line, Tumor (PMID 23845766)
- Methylmercury Compounds affects regulation of blood pressure, in Cardiovascular System (PMID 22747793)
- mangiferin inhibits the reaction [Methylmercury Compounds affects regulation of mitochondrial membrane potential], in Hep G2 Cells (PMID 28071871)
- Methylmercury Compounds affects regulation of mitochondrial membrane potential, in Hep G2 Cells (PMID 28071871)
- Methylmercury Compounds affects response to oxidative stress, in Endothelial Cells, Cell Line (PMID 9356316)
- Fatty Acids, Omega-3 affects the reaction [[[Methylmercury Compounds results in increased abundance of Mercury] which results in decreased tumor necrosis factor production] which results in decreased secretion of TNF protein], in Serum (PMID 32007747)
- Fatty Acids, Omega-6 affects the reaction [[[Methylmercury Compounds results in increased abundance of Mercury] which results in decreased tumor necrosis factor production] which results in decreased secretion of TNF protein], in Serum (PMID 32007747)
- [Methylmercury Compounds results in decreased tumor necrosis factor production] which results in decreased secretion of TNF protein, in Serum (PMID 21868305)
- Fatty Acids, Omega-3 affects the reaction [[[Methylmercury Compounds results in increased abundance of Mercury] which results in decreased type II interferon production] which results in decreased secretion of IFNG protein], in Serum (PMID 32007747)
- Fatty Acids, Omega-6 affects the reaction [[[Methylmercury Compounds results in increased abundance of Mercury] which results in decreased type II interferon production] which results in decreased secretion of IFNG protein], in Serum (PMID 32007747)
- [Methylmercury Compounds affects type II interferon production] which affects the secretion of IFNG protein, in Serum (PMID 21868305)
